Chorismate biosynthesis in Brucella canis (strain ATCC 23365 / NCTC 10854 / RM-666)

Class: Metabolic intermediate biosynthesis

Sub-pathway: chorismate from D-erythrose 4-phosphate and phosphoenolpyruvate
Step 2 of 7: 3-dehydroquinate synthase, gene aroB (BCAN_A2074), UniProt A9M9B3, EC 4.2.3.4
  7-phospho-2-dehydro-3-deoxy-D-arabino-heptonate = 3-dehydroquinate + phosphate [RHEA:21968]
  Cofactors: Co(2+), Zn(2+), NAD(+)
  Location: Cytoplasm
  Evidence for the pathway: by sequence model
Step 3 of 7: 3-dehydroquinate dehydratase, gene aroQ (BCAN_A0921), UniProt A9MAS9, EC 4.2.1.10
  3-dehydroquinate = 3-dehydroshikimate + H2O [RHEA:21096]
  Evidence for the pathway: by sequence model
Step 4 of 7: Shikimate dehydrogenase (NADP(+)), gene aroE (BCAN_A2115), UniProt A9M9Q4, EC 1.1.1.25
  shikimate + NADP(+) = 3-dehydroshikimate + NADPH + H(+) [RHEA:17737]
  Evidence for the pathway: by sequence model
Step 5 of 7: Shikimate kinase, gene aroK (BCAN_A2075), UniProt A9M9B4, EC 2.7.1.71
  shikimate + ATP = 3-phosphoshikimate + ADP + H(+) [RHEA:13121]
  Cofactors: Mg(2+)
  Location: Cytoplasm
  Evidence for the pathway: by sequence model
Step 6 of 7: 3-phosphoshikimate 1-carboxyvinyltransferase, gene aroA (BCAN_A0026), UniProt A9M6N0, EC 2.5.1.19
  3-phosphoshikimate + phosphoenolpyruvate => 5-O-(1-carboxyvinyl)-3-phosphoshikimate + phosphate [RHEA:21256]
  Location: Cytoplasm
  Function: Catalyzes the transfer of the enolpyruvyl moiety of phosphoenolpyruvate (PEP) to the 5-hydroxyl of shikimate-3-phosphate (S3P) to produce enolpyruvyl shikimate-3-phosphate and inorganic phosphate.
  Evidence for the pathway: by sequence model
Step 7 of 7: Chorismate synthase, gene aroC (BCAN_A0432), UniProt A9M8V2, EC 4.2.3.5
  5-O-(1-carboxyvinyl)-3-phosphoshikimate = chorismate + phosphate [RHEA:21020]
  Cofactors: FMNH2
  Evidence for the pathway: by sequence model
